MNXR96788: Cardiolipin synthase (n-C18:1)

Reaction: 2 Phosphatidylglycerol (dioctadec-11-enoyl, n-C18:1) = Cardiolipin (tetraoctadec-11-enoyl, n-C18:1) + glycerol
Mass and charge balanced.
Compounds:
- Phosphatidylglycerol (dioctadec-11-enoyl, n-C18:1) (MNXM731815; biggM:pg181), C42H78O10P, charge -1, SMILES CCCCCCC=CCCCCCCCCCC(=O)OCC(COP(=O)([O-])OCC(O)CO)OC(=O)CCCCCCCCCC=CCCCCCC
- Cardiolipin (tetraoctadec-11-enoyl, n-C18:1) (MNXM736311; biggM:clpn181), C81H148O17P2, charge -2, SMILES CCCCCCC=CCCCCCCCCCC(=O)OCC(COP(=O)([O-])OCC(O)COP(=O)([O-])OCC(COC(=O)CCCCCCCCCC=CCCCCCC)OC(=O)CCCCCCCCCC=CCCCCCC)OC(=O)CCCCCCCCCC=CCCCCCC
- glycerol (MNXM89612; chebi:17754), C3H8O3, charge 0, SMILES OCC(O)CO

The same reaction in each source database:
- BiGG CLPNS181 (Cardiolipin synthase (n-C18:1)): Glycerol + Cardiolipin (tetraoctadec-11-enoyl, n-C18:1) = 2 Phosphatidylglycerol (dioctadec-11-enoyl, n-C18:1)
- BiGG CLPNS181pp (Cardiolipin synthase (periplasmic, n-C18:1)): Cardiolipin (tetraoctadec-11-enoyl, n-C18:1) + Glycerol = 2 Phosphatidylglycerol (dioctadec-11-enoyl, n-C18:1)
